Relations of Homo sapiens PANK2 in PhosphoSitePlus, through Pathway Commons

PANK2 has its phosphorylation controlled by AKT1 [PMID 18212344, 18220336, 18669648, 18691976, 19276368, 19413330 and 41 more].